Organism: Homo sapiens
Assembly: Heterodimer

Components:
- ATF1 (Cyclic AMP-dependent transcription factor ATF-1, UniProt P18846), 1 copy
- ATF4 (Cyclic AMP-dependent transcription factor ATF-4, UniProt P18848), 1 copy

Evidence: biological system reconstruction evidence based on orthology evidence used in manual assertion (ECO:0005544)
References: PMID 23661758, PMID 28186491, PMID 12871976

Complex: bZIP transcription factor complex, ATF1-ATF4
Complex Portal accession: CPX-9
Also called: ATF4-ATF1 transcription factor complex

Transcription factor complex which binds to a specific DNA consensus sequence to regulate transcription. The DNA recognition sequence depends on the composition of the bZIP dimer with the complex either binding to the preferred region of one of the partners or to a novel bZIP cognate site.

Properties: Dimerization is mediated by the basic leucine-zipper (bZIP) 60-80 amino acid domain, consisting of a highly conserved DNA binding basic region and a more diversified leucine zipper dimerization region. The latter domain adopts an alpha helical structure where leucine, or leucine-like, side chains line up on the same side of the helix and interact with the alpha helix of the leucine zipper of the other family member to enable dimer formation. DNA binding specificity appears to be linked to low-affinity binding sites which guide transcription factors to their cognate target sites.

Gene Ontology: nucleus (GO:0005634); RNA polymerase II transcription regulatory region sequence-specific DNA binding (GO:0000977); DNA-binding transcription factor activity, RNA polymerase II-specific (GO:0000981); positive regulation of transcription by RNA polymerase II (GO:0045944); RNA polymerase II transcription regulator complex (GO:0090575)